Caption: Antioxidant effect of taurine. The effects of taurine may be regulated through Kelch ECH-associating protein 1 (Keap1)-nuclear factor erythroid 2-related factor 2 (Nrf2) cell signaling pathway. Keap1 is a repressor protein that binds to Nrf2 and promotes its degradation through the ubiquitin-proteasome pathway. Taurine reduces the level of Keap1, leading to increased Nrf2 and heme oxygenase (HO-1) levels. Nrf2 binds to the antioxidant response element (ARE) of its target genes to mediate gene expression of pro-inflammatory cytokines. Nrf2 induces the expression of HO-1 and increases the activity of HO-1. HO-1 catalyzes the degradation of heme into carbon monoxide (CO), free iron, and biliverdin, which then is converted to bilirubin by biliverdin reductase. Free heme is pro-inflammatory, while CO, bilirubin, and HO-1 have significant anti-inflammatory effects. Moreover, Nrf2 has been shown to induce the quinone oxidoreductase (NQO1) expression, which inhibits the activation of NOD-like receptor protein 3 (NLRP3) inflammasome. NLRP3 regulates the maturation and secretion of pro-inflammatory cytokines via activating caspase 1. Nrf2 also inhibits NF-ĸB transcriptional activity
Paper: Crumbling Pathogenesis and Biomarkers for Diabetic Peripheral Neuropathy. Zhao Zhong Chong, et al. Biomedicines. 2025 Feb;13(2). PMC11853266, F3
Pathway figure: Antioxidant effect of taurine
